# A6/b1 integrin
Type: complex
Organism: Homo sapiens
Identifier: SIGNOR-C164
Members: ITGB1, ITGA6

Curated causal relations that act on it:
- ECM (stimulus) up-regulates A6/b1 integrin (complex).
  Evidence (PMID 30889378; Homo sapiens): Upon binding to the extracellular matrix (ECM), the integrins organize the cytoskeleton and activate intracellular signaling, regulating complex cellular behaviors, including survival, proliferation, migration, and various cell fate transitions
- Kindlin (protein family: FERMT3, FERMT2, FERMT1) up-regulates the activity of A6/b1 integrin (complex) by binding.
  Evidence (PMID 29544897; Homo sapiens): Kindlins bind with β-integrin cytoplasmic tails and execute broad biological functions including directed cell migration, proliferation, differentiation and survival.
- Laminin-1 (complex: LAMB1, LAMC1, LAMA1) up-regulates the activity of A6/b1 integrin (complex) by binding.
  Evidence (PMID 12123670): We have developed a cell-free assay for binding of solubilized beta1 integrins to their physiologically relevant ligands using an electrochemiluminescent detection method Binding was clearly optimal for the presumed physiological ligands, i.e., collagen IV for a1b1, collagen I for a2b1, VCAM-Ig for a4b1, fibronectin (the 120-kDa cell attachment fragment was used) for a5b1, and laminin for a6b1.
  Evidence (PMID 2351695): In combination, the anti-alpha 1- and anti-alpha 6-specific antibodies completely inhibited JAR cell attachment to LN and fragment E1. Thus, the alpha 1/beta 1 and alpha 6/beta 1 integrin heterodimers each function as LN receptors and act together to mediate the interactions of human JAR choriocarcinoma cells with LN.
- Laminin-10 (complex: LAMA5, LAMB1, LAMC1) up-regulates the activity of A6/b1 integrin (complex) by binding.
  Evidence (PMID 12123670): We have developed a cell-free assay for binding of solubilized beta1 integrins to their physiologically relevant ligands using an electrochemiluminescent detection method Binding was clearly optimal for the presumed physiological ligands, i.e., collagen IV for a1b1, collagen I for a2b1, VCAM-Ig for a4b1, fibronectin (the 120-kDa cell attachment fragment was used) for a5b1, and laminin for a6b1.
- Laminin-5 (complex: LAMB3, LAMC2, LAMA3) up-regulates the activity of A6/b1 integrin (complex) by binding.
  Evidence (PMID 12123670): We have developed a cell-free assay for binding of solubilized beta1 integrins to their physiologically relevant ligands using an electrochemiluminescent detection method Binding was clearly optimal for the presumed physiological ligands, i.e., collagen IV for a1b1, collagen I for a2b1, VCAM-Ig for a4b1, fibronectin (the 120-kDa cell attachment fragment was used) for a5b1, and laminin for a6b1.
- Laminin-8 (complex: LAMB1, LAMC1, LAMA4) up-regulates the activity of A6/b1 integrin (complex) by binding.
  Evidence (PMID 12123670): We have developed a cell-free assay for binding of solubilized beta1 integrins to their physiologically relevant ligands using an electrochemiluminescent detection method Binding was clearly optimal for the presumed physiological ligands, i.e., collagen IV for a1b1, collagen I for a2b1, VCAM-Ig for a4b1, fibronectin (the 120-kDa cell attachment fragment was used) for a5b1, and laminin for a6b1.
- MDK (Midkine) up-regulates the activity of A6/b1 integrin (complex) by binding.
  Evidence (PMID 24694599; Homo sapiens): MK induces migration of osteoblastic cells and neurite outgrowth of embryonic neurons through the α4β1- and α6β1-integrins which can be inhibited by anti-α4 antibody and anti-α6 antibody respectively.53) Unlike MK, PTN interacts with integrin ανβ3, and the binding is cell adhesion motif-RGD independent.
- TLN1 (Talin-1) up-regulates the activity of A6/b1 integrin (complex) by binding.
  Evidence (PMID 19118207; Mus musculus, blood platelet): Over the past 10 years, the binding of talin to the cytoplasmic tail of integrin-β subunits has been established to have a key role in integrin activation. Binding of the phosphotyrosinebinding (PTB)-domain-like subdomain of the protein 4.1, ezrin, radixin, moesin (FERM) domain of talin to the conserved WxxxNP(I/L)Y motif of the β-integrin tail permits additional weaker interactions between talin and the membrane-proximal region of the tail that trigger integrin activation, probably through the disruption of inhibitory interactions between α- and β-subunit cytoplasmic tails.
- DOK1 (Docking protein 1) down-regulates the activity of A6/b1 integrin (complex) by binding.
  Evidence (PMID 19118207; Homo sapiens): Integrins also bind to many PTBdomain-containing proteins (Calderwood et al., 2003) – including Dok1 and integrincytoplasmic-domain-associated protein 1 (ICAP1) – and these can compete with talin for binding to integrin and so can impair activation
- ITGB1BP1 (Integrin beta-1-binding protein 1) down-regulates the activity of A6/b1 integrin (complex) by binding.
  Evidence (PMID 19118207; Homo sapiens): Integrins also bind to many PTBdomain-containing proteins (Calderwood et al., 2003) – including Dok1 and integrincytoplasmic-domain-associated protein 1 (ICAP1) – and these can compete with talin for binding to integrin and so can impair activation
- ITGA6 (Integrin alpha-6) is a component of A6/b1 integrin (complex).
  Evidence (PMID 16988024): Integrins are one of the major families of cell adhesion receptors (Humphries, 2000; Hynes, 2002). All integrins are non-covalently-linked, heterodimeric molecules containing an α and a β subunit. Both subunits are type I transmembrane proteins, containing large extracellular domains and mostly short cytoplasmic domains (Springer and Wang, 2004; Arnaout et al., 2005). Mammalian genomes contain 18 α subunit and 8 β subunit genes, and to date 24 different α,β combinations have been identified at the protein level. Although some subunits only appear in a single heterodimer, twelve integrins contain the β1 subunit, and five contain αV.
- ITGB1 (Integrin beta-1) is a component of A6/b1 integrin (complex).
  Evidence (PMID 16988024): Integrins are one of the major families of cell adhesion receptors (Humphries, 2000; Hynes, 2002). All integrins are non-covalently-linked, heterodimeric molecules containing an α and a β subunit. Both subunits are type I transmembrane proteins, containing large extracellular domains and mostly short cytoplasmic domains (Springer and Wang, 2004; Arnaout et al., 2005). Mammalian genomes contain 18 α subunit and 8 β subunit genes, and to date 24 different α,β combinations have been identified at the protein level. Although some subunits only appear in a single heterodimer, twelve integrins contain the β1 subunit, and five contain αV.